An enzyme

Reaction
- myrcene + [reduced NADPH---hemoprotein reductase] + O2 = (R)-ipsdienol + [oxidized NADPH---hemoprotein reductase] + H2O

Reactions in KEGG
- Myrcene + [Reduced NADPH---hemoprotein reductase] + Oxygen <=> (R)-Ipsdienol + [Oxidized NADPH---hemoprotein reductase] + H2O (R11055)

Substrates
- myrcene; [reduced NADPH---hemoprotein reductase]; O2

Products
- (R)-ipsdienol; [oxidized NADPH---hemoprotein reductase]; H2O

Pathways
- Monoterpenoid biosynthesis (map00902)
- Biosynthesis of secondary metabolites (map01110)

This enzyme is ipsdienol synthase.
EC 1.14.14.31
Class: Oxidoreductases > Acting on paired donors, with incorporation or reduction of molecular oxygen > With reduced flavin or flavoprotein as one donor, and incorporation of one atom of oxygen into the other donor
Systematic name: myrcene,NADPH---hemoprotein reductase:O2 oxidoreductase (hydroxylating)
Also called: myrcene hydroxylase; CYP9T2; CYP9T3

Comment
- A cytochrome P-450 heme-thiolate protein. Involved in the insect aggregation pheromone production. Isolated from the pine engraver beetle, Ips pini. A small amount of (S)-ipsdienol is also formed. In vitro it also hydroxylated (+)- and (-)-alpha-pinene, 3-carene, and (+)-limonene, but not alpha-phellandrene, (-)-beta-pinene, gamma-terpinene, or terpinolene.

Orthologs
- ipsdienol synthase (CYP9T2_3, K21069)

History
- EC 1.14.14.31 created 2015 as EC 1.14.13.207, transferred 2016 to EC 1.14.14.31

References
- Sandstrom P et al. Functional expression of a bark beetle cytochrome P450 that hydroxylates myrcene to ipsdienol. Insect Biochem Mol Biol 36:835-45 (2006) PMID:17046597
- Song M et al. Functional characterization of myrcene hydroxylases from two geographically distinct Ips pini populations. Insect Biochem Mol Biol 43:336-43 (2013) PMID:23376633
